# pigp, phosphatidylinositol glycan anchor biosynthesis, class P (Danio rerio)

Lipid-related gene in the LIPID MAPS Proteome Database (LMP011561). Gene ID 325316. UniProt Q6PBK4.

Synonyms: dscr5; zgc:73366; wu:fc66d08
KEGG pathways: Glycosylphosphatidylinositol(GPI)-anchor biosynthesis; Metabolic pathways
Reactome pathways: Metabolism of proteins; Post-translational modification: synthesis of GPI-anchored proteins; Post-translational protein modification; Synthesis of glycosylphosphatidylinositol (GPI)
Domains: PIG-P; Phosphatidylinositol N-acetylglucosaminyltransferase, GPI19/PIG-P subunit